GMP biosynthesis in Brucella suis (strain ATCC 23445 / NCTC 10510)

Class: Purine metabolism

Sub-pathway: GMP from XMP (L-Gln route)
Step 1 of 1: GMP synthase [glutamine-hydrolyzing], gene guaA (BSUIS_B0366), UniProt A9WY54, EC 6.3.5.2
  XMP + L-glutamine + ATP + H2O = GMP + L-glutamate + AMP + diphosphate + 2 H(+) [RHEA:11680]
  Evidence for the pathway: by sequence model
